RHEA:62724: (+)-premalbrancheamide + bromide + FADH2 + O2 = (+)-isomalbrancheamide C + FAD + 2 H2O

Left side:
- (+)-premalbrancheamide [(+)-premalbrancheamide(1+)]: CHEBI:145658; formula C21H26N3O, charge 1; SMILES CC1(C)c2[nH]c3ccccc3c2C[C@@]23C[NH+]4CCC[C@]4(C[C@@H]12)C(=O)N3
- bromide: CHEBI:15858; formula Br, charge -1; SMILES [Br-]
- FADH2 [FADH2(2−)]: CHEBI:58307; formula C27H33N9O15P2, charge -2; SMILES Cc1cc2c(cc1C)N(C[C@H](O)[C@H](O)[C@H](O)COP(=O)([O-])OP(=O)([O-])OC[C@H]1O[C@@H](n3cnc4c(N)ncnc43)[C@H](O)[C@@H]1O)c1[nH]c(=O)[nH]c(=O)c1N2
- O2 [dioxygen]: CHEBI:15379; formula O2, charge 0; SMILES O=O
Right side:
- (+)-isomalbrancheamide C [(+)-isomalbrancheamide C(1+)]: CHEBI:145680; formula C21H25BrN3O, charge 1; SMILES CC1(C)c2[nH]c3ccc(Br)cc3c2C[C@@]23C[NH+]4CCC[C@]4(C[C@@H]12)C(=O)N3
- FAD [FAD(3−)]: CHEBI:57692; formula C27H30N9O15P2, charge -3; SMILES Cc1cc2nc3c(=O)[n-]c(=O)nc-3n(C[C@H](O)[C@H](O)[C@H](O)COP(=O)([O-])OP(=O)([O-])OC[C@H]3O[C@@H](n4cnc5c(N)ncnc54)[C@H](O)[C@@H]3O)c2cc1C
- 2 x H2O [water]: CHEBI:15377; formula H2O, charge 0; SMILES O
Reaction SMILES (left to right): [H][C@@]12C[C@]34CCC[NH+]3C[C@@]1(CC1=C(NC3=CC=CC=C31)C2(C)C)NC4=O.[Br-].CC1=CC2=C(C=C1C)N(C[C@H](O)[C@H](O)[C@H](O)COP(=O)([O-])OP(=O)([O-])OC[C@H]1O[C@@H](N3C=NC4=C3N=CN=C4N)[C@H](O)[C@@H]1O)C1=C(N2)C(=O)NC(=O)N1.O=O>>[H][C@@]12C[C@]34CCC[NH+]3C[C@@]1(CC1=C(NC3=CC=C(Br)C=C31)C2(C)C)NC4=O.CC1=CC2=C(C=C1C)N(C[C@H](O)[C@H](O)[C@H](O)COP(=O)([O-])OP(=O)([O-])OC[C@H]1O[C@@H](N3C=NC4=C3N=CN=C4N)[C@H](O)[C@@H]1O)C1=NC(=O)[N-]C(=O)C1=N2.[H]O[H].[H]O[H]
Status: approved, chemically balanced.

Enzymes curated in Swiss-Prot (1 proteins, 1 organisms):
- Malbranchea aurantiaca: malA, Flavin-dependent halogenase malA (L0E155; physiological direction left-to-right; experimental; PMID:28777910)

Literature: PMID:28777910
